# galanin receptor 2
KEGG ortholog K04231
Symbol: GALR2

Pathways
  Neuroactive ligand-receptor interaction (map04080)

Functional classification
  KEGG Orthology (KO) > Brite Hierarchies > Protein families: signaling and cellular processes > G protein-coupled receptors
  G protein-coupled receptors > Rhodopsin family > Peptide > Galanin

Genes in model organisms
  Homo sapiens (human): GALR2
  Mus musculus (house mouse): Galr2
  Rattus norvegicus (rat): Galr2
  Danio rerio (zebrafish): 101883414, 110438944, galr2b

Cross-references
  GO: 0004966

References
  Kim DK et al. Coevolution of the spexin/galanin/kisspeptin family: Spexin activates galanin receptor type II and III. Endocrinology 155:1864-73 (2014) PMID:24517231
  Borowsky B et al. Cloning and characterization of the human galanin GALR2 receptor. Peptides 19:1771-81 (1998) PMID:9880084
